Curated chemical-gene interactions, Comparative Toxicogenomics Database
Organism: Mus musculus

The compound results in decreased activity of protein:
- Nr1i3 (PMID 30203046)

Interactions in context:
- naringenin inhibits the reaction [[Streptozocin co-treated with Dietary Fats co-treated with the compound] results in increased expression of ALB protein] (PMID 31063766)
- [Streptozocin co-treated with Dietary Fats co-treated with the compound] results in increased expression of ALB protein (PMID 31063766)
- naringenin inhibits the reaction [[Streptozocin co-treated with Dietary Fats co-treated with the compound] results in decreased expression of PPARA protein] (PMID 31063766)
- [Streptozocin co-treated with Dietary Fats co-treated with the compound] results in decreased expression of PPARA protein (PMID 31063766)
- naringenin inhibits the reaction [[Streptozocin co-treated with Dietary Fats co-treated with the compound] results in decreased expression of PPARB protein] (PMID 31063766)
- [Streptozocin co-treated with Dietary Fats co-treated with the compound] results in decreased expression of PPARB protein (PMID 31063766)
- naringenin inhibits the reaction [[Streptozocin co-treated with Dietary Fats co-treated with the compound] results in decreased expression of PPARG protein] (PMID 31063766)
- [Streptozocin co-treated with Dietary Fats co-treated with the compound] results in decreased expression of PPARG protein (PMID 31063766)

Compound: Carboxymethylcellulose Sodium (MeSH D002266)
